A compound

## Properties
  Formula: C20H34O2
  Exact mass: 306.2559
  Mol weight: 306.48

## Reactions
  Geranylgeraniol + [Reduced NADPH---hemoprotein reductase] + Oxygen <=> this compound + [Oxidized NADPH---hemoprotein reductase] + H2O (R09122, EC 1.14.14.146, 1.14.13.110)

## Pathways
  Diterpenoid biosynthesis (map00904)
  Biosynthesis of secondary metabolites (map01110)

## Classification
  Lipids > PR  Prenol lipids > PR01 Isoprenoids > PR0104 C20 isoprenoids (diterpenes) > PR010401 Acyclic diterpenoids

This compound is Plaunotol.
KEGG compound C13273
Also called: 18-Hydroxygeranylgeraniol

## Comment
  Same as: D01803

## Cross-references
  CAS: 64218-02-6
  PubChem: 586017
  LIPIDMAPS: LMPR0104010010
